Neuroprotective Effects of Omentin-1 Against Cerebral Hypoxia/Reoxygenation Injury via Activating GAS6/Axl Signaling Pathway in Neuroblastoma Cells
Neuroprotective Effects of Omentin-1 Against Cerebral Hypoxia/Reoxygenation Injury via Activating GAS6/Axl Signaling Pathway in Neuroblastoma Cells. Xiaochen Niu, et al. Front Cell Dev Biol. 2021;9:784035. PMC8818945, F10

Schematic depicting the proposed mechanisms by which omentin-1 protects against H/R-induced injury by activating the GAS6/Axl signaling pathway.

Possible Homo sapiens genes, matched automatically to the figure's text: BCL2, BAX, GAS6, NQO1
Possible Mus musculus genes, matched automatically to the figure's text: Bcl2, Bax, Gas6, Nqo1
